Organism: Oceanobacillus iheyensis (strain DSM 14371 / CIP 107618 / JCM 11309 / KCTC 3954 / HTE831)

Member: Thymidylate synthase, gene thyA (OB1740), UniProt Q8EQG0, EC 2.1.1.45
  dUMP + (6R)-5,10-methylene-5,6,7,8-tetrahydrofolate = 7,8-dihydrofolate + dTMP [RHEA:12104]
  Location: Cytoplasm
  Function: Catalyzes the reductive methylation of 2'-deoxyuridine-5'-monophosphate (dUMP) to 2'-deoxythymidine-5'-monophosphate (dTMP) while utilizing 5,10-methylenetetrahydrofolate (mTHF) as the methyl donor and reductant in the reaction, yielding dihydrofolate (DHF) as a by-product. This enzymatic reaction provides an intracellular de novo source of dTMP, an essential precursor for DNA biosynthesis.
  Evidence for the pathway: by sequence model

Pathway: dTTP biosynthesis (pyrimidine metabolism) in Oceanobacillus iheyensis (strain DSM 14371 / CIP 107618 / JCM 11309 / KCTC 3954 / HTE831).
